Capsule polysaccharide biosynthesis in Burkholderia pseudomallei (strain K96243)

Class: Capsule biogenesis

Member: Phosphoheptose isomerase, gene gmhA (BPSL2795), UniProt Q93UJ2, EC 5.3.1.28
  2 D-sedoheptulose 7-phosphate = D-glycero-alpha-D-manno-heptose 7-phosphate + D-glycero-beta-D-manno-heptose 7-phosphate [RHEA:27489] PMID:20447408
  Cofactors: Zn(2+)
  Location: Cytoplasm
  Function: Catalyzes the isomerization of sedoheptulose 7-phosphate in D-glycero-D-manno-heptose 7-phosphate.
